Cfap70 mouse PMID:37352829
Organism: Mus musculus
Type: Gene Ontology causal activity model

Activities:
1. activity of Cfap70 [mutant phenotype: PMID 37352829]
   occurs in: sperm [PMID 37352829]
   is causally upstream of or within homeostasis of number of cells [mutant phenotype: PMID 37352829]

2. activity of Cfap70 [mutant phenotype: PMID 37352829]
   occurs in: sperm [PMID 37352829]
   is causally upstream of or within cell morphogenesis [mutant phenotype: PMID 37352829]

3. activity of Cfap70 [mutant phenotype: PMID 37352829]
   occurs in: spermatid [PMID 37352829]
   is causally upstream of or within cilium organization [mutant phenotype: PMID 37352829]

4. activity of Cfap70 [mutant phenotype: PMID 37352829]
   is causally upstream of or within flagellated sperm motility [mutant phenotype: PMID 37352829]

5. activity of Cfap70 [mutant phenotype: PMID 37352829]
   is causally upstream of or within single fertilization [mutant phenotype: PMID 37352829]

6. activity of Cfap70 [mutant phenotype: PMID 37352829]
   is causally upstream of or within gene expression [mutant phenotype: PMID 37352829]

7. activity of Cfap70 [mutant phenotype: PMID 37352829]
   is causally upstream of or within protein-containing complex assembly [mutant phenotype: PMID 37352829]

8. activity of Cfap70 [mutant phenotype: PMID 37352829]
   is causally upstream of or within manchette assembly [mutant phenotype: PMID 37352829]

9. activity of Cfap70 [mutant phenotype: PMID 37352829]
   is causally upstream of or within sperm flagellum assembly [mutant phenotype: PMID 37352829]

Gene products: Cfap70